MNXR178054: uronolactonase

Reaction: aldehydo-D-glucuronate + H(+) = D-glucurono-6,2-lactone + H2O
Mass and charge balanced.
Compounds:
- aldehydo-D-glucuronate (MNXM147428; chebi:142686), C6H9O7, charge -1, SMILES O=C[C@H](O)[C@@H](O)[C@H](O)[C@H](O)C(=O)[O-]
- H(+) (MNXM1; mnx:PROTON), H, charge 1, SMILES [H+]
- D-glucurono-6,2-lactone (MNXM726220; chebi:17039), C6H8O6, charge 0, SMILES O=C[C@H]1OC(=O)[C@@H](O)[C@@H](O)[C@@H]1O
- H2O (WATER; mnx:WATER), H2O, charge 0, SMILES [H]O[H]
EC numbers: 3.1.1.19 (uronolactonase)

The same reaction in each source database:
- ModelSEED rxn27435 (uronolactonase; D-glucurono-6,2-lactone lactonohydrolase; URONOLACTONASE-RXN.c; glucuronolactonase): H2O + D-Glucurono-6,2-lactone = H+ + GLUCURONATE
